Pathway: L-arginine degradation via ADI pathway
Organism: Streptococcus pyogenes serotype M12 (strain MGAS2096)

Class: Amino-acid degradation

Sub-pathway: carbamoyl phosphate from L-arginine
Step 1 of 2: Arginine deiminase, gene arcA (MGAS2096_Spy1294), UniProt Q1JAR2, EC 3.5.3.6
  L-arginine + H2O = L-citrulline + NH4(+) [RHEA:19597]
  Location: Cytoplasm
  Evidence for the pathway: by sequence model
Step 2 of 2: Ornithine carbamoyltransferase, gene arcB (MGAS2096_Spy1292), UniProt Q1JAR4, EC 2.1.3.3
  carbamoyl phosphate + L-ornithine = L-citrulline + phosphate + H(+) [RHEA:19513]
  Location: Cytoplasm
  Evidence for the pathway: by sequence model
